Elucidating the anti-hypertensive mechanisms of Uncaria rhynchophylla-Alisma plantago-aquatica L: an integrated network pharmacology, cluster analysis, and molecular docking approach
Elucidating the anti-hypertensive mechanisms of Uncaria rhynchophylla-Alisma plantago-aquatica L: an integrated network pharmacology, cluster analysis, and molecular docking approach. Tong Yin, et al. Front Chem. 2024;12(NA). PMC10941343, F9

Fluid shear stress and atherosclerosis signaling pathway

Possible Homo sapiens genes, matched automatically to the figure's text: TRPV4, CNP, KLF2, RHOA, TNF, SHE, BMP4, APP
